# peptide inhibitor iCF10
KEGG ortholog K20376
Symbol: prgQ

Pathways:
  Quorum sensing (map02024)

References:
  Nakayama J et al. The prgQ gene of the Enterococcus faecalis tetracycline resistance plasmid pCF10 encodes a peptide inhibitor, iCF10. J Bacteriol 176:7405-8 (1994) PMID:7545961
